Pathway figure: Altered expression of cytokine signaling pathway genes in peripheral blood cells of alcohol dependent subjects: Preliminary findings
Paper: Altered expression of cytokine signaling pathway genes in peripheral blood cells of alcohol dependent subjects: Preliminary findings. Robert D. Beech, et al. Alcohol Clin Exp Res. ;36(9):1487-1496. PMC3393821, F2
Text mining of the figure suggests these Homo sapiens genes: IL15, TNF, TNFRSF1A, IFNAR2, IL21, IL21R, IFNAR1, JAK1, JAK3, TRAF2, RIPK1, STAT3, NFKBIE, RELB, NFKB2, BCL2

Caption: The upper level of the diagram depicts signaling molecules at the cell surface, while the lower level depicts resulting changes in gene-transcription and apoptosis-related pathways. IL-15 signals through a receptor complex consisting of 3 subunits: the IL-15Rα, IL-2Rβ, and the common cytokine receptor γ chain, γc. IL-21 signals through a complex consisting of the IL-21 receptor (IL21R) and γc. IFNα and related proteins signal through the interferon receptor (IFNAR), which consists of 2 proteins, IFNAR1 and IFNAR2. TNFα signals through two cell surface receptors, TNFR-1 and TNFR-2. Interleukins, interferons, and TNFα can all signal to the nucleus by way of the JAK-Stat pathway depicted on the left hand-side of the figure. In addition, TNFα can activate both an anti-apoptotic pathway involving activation of the NF-kappaB (central part of figure) and a pro-apoptotic pathway leading to caspase activation (right hand side of figure). Proteins shown in green were up-regulated at the mRNA level in AD subjects compared to HD and MD subjects, while those shown in red were down-regulated. Additional information on each of these pathways is included in the text.
